Organism: Tropheryma whipplei (strain Twist) (Whipple's bacillus)

Member: Pyridoxal 5'-phosphate synthase subunit PdxS, gene pdxS (TWT_264), UniProt Q83MZ9, EC 4.3.3.6
  aldehydo-D-ribose 5-phosphate + D-glyceraldehyde 3-phosphate + L-glutamine = pyridoxal 5'-phosphate + L-glutamate + phosphate + 3 H2O + H(+) [RHEA:31507]
  Function: Catalyzes the formation of pyridoxal 5'-phosphate from ribose 5-phosphate (RBP), glyceraldehyde 3-phosphate (G3P) and ammonia. The ammonia is provided by the PdxT subunit. Can also use ribulose 5-phosphate and dihydroxyacetone phosphate as substrates, resulting from enzyme-catalyzed isomerization of RBP and G3P, respectively.
  Evidence for the pathway: by sequence model
Member: Pyridoxal 5'-phosphate synthase subunit PdxT, gene pdxT (TWT_265), UniProt Q83GK3, EC 4.3.3.6, 3.5.1.2
  aldehydo-D-ribose 5-phosphate + D-glyceraldehyde 3-phosphate + L-glutamine = pyridoxal 5'-phosphate + L-glutamate + phosphate + 3 H2O + H(+) [RHEA:31507]
  L-glutamine + H2O = L-glutamate + NH4(+) [RHEA:15889]
  Function: Catalyzes the hydrolysis of glutamine to glutamate and ammonia as part of the biosynthesis of pyridoxal 5'-phosphate. The resulting ammonia molecule is channeled to the active site of PdxS.
  Evidence for the pathway: by sequence model

Pathway: pyridoxal 5'-phosphate biosynthesis (cofactor biosynthesis) in Tropheryma whipplei (strain Twist) (Whipple's bacillus).
